FOXO-mediated transcription

Organism: Homo sapiens
Source: Reactome R-HSA-9614085

The family of FOXO transcription factors includes FOXO1, FOXO3, FOXO4 and FOXO6. FOXO transcription factors integrate pathways that regulate cell survival, growth, differentiation and metabolism in response to environmental changes, such as growth factor deprivation, starvation and oxidative stress (reviewed by Accili and Arden 2004, Calnan and Brunet 2008, Eijkelenboom and Burgering 2013).
References, PMID: 15137936, 23325358, 18391970

Part of: Generic Transcription Pathway
Child pathways:
- Regulation of localization of FOXO transcription factors
- FOXO-mediated transcription of oxidative stress, metabolic and neuronal genes
- Regulation of FOXO transcriptional activity by acetylation
- FOXO-mediated transcription of cell cycle genes
- FOXO-mediated transcription of cell death genes

Members (sub-pathways included) (66): ABCA6, AGRP, AKT1, AKT2, AKT3, ATXN3, BBC3, BCL2L11, BCL6, BTG1, CAT, CAV1, CCNG2, CDKN1A, CDKN1B, CITED2, CREBBP, DDIT3, EP300, FASLG, FBXO32, FOXG1, FOXO1, FOXO3, FOXO4, FOXO6, G6PC1, GADD45A, GCK, HDAC1, HDAC2, IGFBP1, INS, KAT2B, KLF4, MSTN, NFYA, NFYB, NFYC, NPY, NR3C1, PCBP4, PCK1, PINK1, PLXNA4, POMC, PPARGC1A, RBL2, RETN, SFN, SIN3A, SIRT1, SIRT3, SMAD2, SMAD3, SMAD4, SOD2, SREBF1, STK11, TRIM63, TXN, TXNIP, YWHAB, YWHAG, YWHAQ, YWHAZ